Possible Homo sapiens genes, matched automatically to the figure's text: CYP11A1, STAR, STS, CYP19A1

Caption: Alternate and peripheral androgen synthesis pathways. (a): the alternate or “backdoor” pathway to DHT, with intra- and extra-adrenal compartments demarcated. (b): simplified diagram of peripheral androgen and estrogen metabolism.
Paper: Management of the Adult with Congenital Adrenal Hyperplasia. Richard J. Auchus. Int J Pediatr Endocrinol. 2010;2010:614107. PMC2896848, F2
Pathway figure: Alternate and peripheral androgen synthesis pathways
